Level of organisation: Tissue
Organ: connective tissue
Component: process collagen biosynthetic process (GO:0032964), object collagen (CHEBI:3815), action increased
Upstream events: Increase, Hepatic stellate cell activation; Increased, fibroblast proliferation and myofibroblast differentiation; Increase, Differentiation of fibroblasts; Epithelial Mesenchymal Transition; Increased, secretion of proinflammatory mediators
Downstream events: Increase, Liver fibrosis; Pulmonary fibrosis; Lung fibrosis
Taxa (evidence): human (high), Rattus norvegicus (high), mouse (high)
Life stages: All life stages
Sex: Unspecific

Name: Increase, Collagen accumulation
Key event 68, AOP-Wiki

Part of:
- Protein Alkylation leading to Liver Fibrosis (AOP 38, as key event)
- Endocytic lysosomal uptake leading to liver fibrosis (AOP 144, as key event)
- Substance interaction with the pulmonary resident cell membrane components leading to pulmonary fibrosis (AOP 173, as key event)
- Latent Transforming Growth Factor beta1 activation leads to pulmonary fibrosis (AOP 241, as key event)
- Binding to ACE2 leading to lung fibrosis (AOP 319, as key event)
- Angiotensin II type 1 receptor (AT1R) agonism leading to lung fibrosis (AOP 382, as key event)
- AhR activation leading to liver fibrosis (AOP 494, as key event)
- Increased 11β-Hydroxysteroid dehydrogenase type 1 activity leading to MASLD progression via insulin resistance-associated mitochondrial dysfunction (AOP 624, as key event)
- Increased 11β-Hydroxysteroid dehydrogenase type 1 activity leading to MASLD progression via insulin resistance-associated oxidative stress (AOP 625, as key event)
- Increased 11β-Hydroxysteroid dehydrogenase type 1 activity leading to MASLD progression via insulin resistance-associated endoplasmic reticulum stress (AOP 626, as key event)
- Increased 11β-Hydroxysteroid dehydrogenase type 1 activity leading to MASLD progression via lipogenesis-associated mitochondrial dysfunction (AOP 627, as key event)
- Increased 11β-Hydroxysteroid dehydrogenase type 1 activity leading to MASLD progression via lipogenesis-associated oxidative stress (AOP 628, as key event)
- Increased 11β-Hydroxysteroid dehydrogenase type 1 activity leading to MASLD progression via lipogenesis-associated endoplasmic reticulum stress (AOP 629, as key event)

How it works:
Collagen is mostly found in fibrous tissues such as tendons, ligaments and skin. It is also abundant in corneas, cartilage, bones, blood vessels, the gut, intervertebral discs, and the dentin in teeth. In muscle tissue, it serves as a major component of the endomysium. Collagen is the main structural protein in the extracellular space in the various connective tissues, making up from 25% to 35% of the whole-body protein content. In normal tissues, collagen provides strength, integrity, and structure. When tissues are disrupted following injury, collagen is needed to repair the defect. If too much collagen is deposited, normal anatomical structure is lost, function is compromised, and fibrosis results.
The fibroblast is the most common collagen producing cell. Collagen-producing cells may also arise from the process of transition of differentiated epithelial cells into mesenchymal cells. This has been observed e.g. during renal fibrosis (transformation of tubular epithelial cells into fibroblasts) and in liver injury (transdifferentiation of hepatocytes and cholangiocytes into fibroblasts) (Henderson and Iredale, 2007).
There are close to 20 different types of collagen found with the predominant form being type I collagen. This fibrillar form of collagen represents over 90 percent of our total collagen and is composed of three very long protein chains which are wrapped around each other to form a triple helical structure called a collagen monomer. Collagen is produced initially as a larger precursor molecule called procollagen. As the procollagen is secreted from the cell, procollagen proteinases remove the extension peptides from the ends of the molecule. The processed molecule is referred to as collagen and is involved in fiber formation. In the extracellular spaces the triple helical collagen molecules line up and begin to form fibrils and then fibers. Formation of stable crosslinks within and between the molecules is promoted by the enzyme lysyl oxidase and gives the collagen fibers tremendous strength (Diegelmann,2001). The overall amount of collagen deposited by fibroblasts is a regulated balance between collagen synthesis and collagen catabolism. Disturbance of this balance leads to changes in the amount and composition of collagen. Changes in the composition of the extracellular matrix initiate positive feedback pathways that increase collagen production.
Normally, collagen in connective tissues has a slow turn over; degradating enzymes are collagenases, belonging to the family of matrix metalloproteinases. Other cells that can synthesize and release collagenase are macrophages, neutrophils, osteoclasts, and tumor cells (Di Lullo et al., 2002; Kivirikko and Risteli, 1976; Miller and Gay, 1987; Prockop and Kivirikko, 1995).

How it is measured or detected:
Determination of the amount of collagen produced in vitro can be done in a variety of ways ranging from simple colorimetric assays to elaborate chromatographic procedures using radioactive and non-radioactive material. What most of these procedures have in common is the need to destroy the cell layer to obtain solubilized collagen from the pericellular matrix. Rishikof et al. describe several methods to assess the in vitro production of type I collagen: Western immunoblotting of intact alpha1(I) collagen using antibodies directed to alpha1(I) collagen amino and carboxyl propeptides, the measurement of alpha1(I) collagen mRNA levels using real-time polymerase chain reaction, and methods to determine the transcriptional regulation of alpha1(I) collagen using a nuclear run-on assay (Rishikof et al., 2005).
Histological staining with stains such as Masson Trichrome, Picro-sirius red are used to identify the tissue/cellular distribution of collagen, which can be quantified using morphometric analysis both in vivo and in vitro. The assays are routinely used and are quantitative.
Sircol Collagen Assay for collagen quantification:
The Serius dye has been used for many decades to detect collagen in histology samples. The Serius Red F3BA selectively binds to collagen and the signal can be read at 540 nm (Chen and Raghunath, 2009; Nikota et al., 2017).
Hydroxyproline assay:
Hydroxyproline is a non-proteinogenic amino acid formed by the prolyl-4-hydroxylase. Hydroxyproline is only found in collagen and thus, it serves as a direct measure of the amount of collagen present in cells or tissues. Colorimetric methods are readily available and have been extensively used to quantify collagen using this assay (Chen and Raghunath, 2009; Nikota et al., 2017).
Ex vivo precision cut tissue slices
Precision cut tissue slices mimic the whole organ response and allow histological assessment, an endpoint of interest in regulatory decision making. While this technique uses animals, the number of animals required to conduct a dose-response study can be reduced to 1/4th of what will be used in whole animal exposure studies (Rahman et al., 2020).

Taxonomic applicability:
Humans: Bataller and Brenner, 2005; Decaris et al., 2015.
Mice: Dalton et al., 2009; Leung et al., 2008; Nan et al., 2013.
Rats: Hamdy and El-Demerdash, 2012; Li et al., 2012; Luckey and Petersen, 2001; Natajaran et al., 2006.

References:
-
Bataller R, Brenner DA. Liver fibrosis. J Clin Invest. 2005 Feb;115(2):209-18. doi: 10.1172/JCI24282.
-
Chen CZ, Raghunath M. Focus on collagen: in vitro systems to study fibrogenesis and antifibrosis state of the art. Fibrogenesis Tissue Repair. 2009 Dec 15;2:7. doi: 10.1186/1755-1536-2-7.
-
Dalton SR, Lee SM, King RN, Nanji AA, Kharbanda KK, Casey CA, McVicker BL. Carbon tetrachloride-induced liver damage in asialoglycoprotein receptor-deficient mice. Biochem Pharmacol. 2009 Apr 1;77(7):1283-90. doi: 10.1016/j.bcp.2008.12.023.
-
Decaris ML, Emson CL, Li K, Gatmaitan M, Luo F, Cattin J, Nakamura C, Holmes WE, Angel TE, Peters MG, Turner SM, Hellerstein MK. Turnover rates of hepatic collagen and circulating collagen-associated proteins in humans with chronic liver disease. PLoS One. 2015 Apr 24;10(4):e0123311. doi: 10.1371/journal.pone.0123311.
-
Di Lullo GA, Sweeney SM, Korkko J, Ala-Kokko L, San Antonio JD. Mapping the ligand-binding sites and disease-associated mutations on the most abundant protein in the human, type I collagen. J Biol Chem. 2002 Feb 8;277(6):4223-31. doi: 10.1074/jbc.M110709200.
-
Diegelmann R. Collagen Metabolism. Wounds. 2001;13:177-82. Available at www.medscape.com/viewarticle/423231 (accessed on 20 January 2016).
-
Hamdy N, El-Demerdash E. New therapeutic aspect for carvedilol: antifibrotic effects of carvedilol in chronic carbon tetrachloride-induced liver damage. Toxicol Appl Pharmacol. 2012 Jun 15;261(3):292-9. doi: 10.1016/j.taap.2012.04.012.
-
Henderson NC, Iredale JP. Liver fibrosis: cellular mechanisms of progression and resolution. Clin Sci (Lond). 2007 Mar;112(5):265-80. doi: 10.1042/CS20060242.
-
Kivirikko KI, Risteli L. Biosynthesis of collagen and its alterations in pathological states. Med Biol. 1976 Jun;54(3):159-86.
-
Leung TM, Tipoe GL, Liong EC, Lau TY, Fung ML, Nanji AA. Endothelial nitric oxide synthase is a critical factor in experimental liver fibrosis. Int J Exp Pathol. 2008 Aug;89(4):241-50. doi: 10.1111/j.1365-2613.2008.00590.x.
-
Li L, Hu Z, Li W, Hu M, Ran J, Chen P, Sun Q. Establishment of a standardized liver fibrosis model with different pathological stages in rats. Gastroenterol Res Pract. 2012;2012:560345. doi: 10.1155/2012/560345.
-
Luckey SW, Petersen DR. Activation of Kupffer cells during the course of carbon tetrachloride-induced liver injury and fibrosis in rats. Exp Mol Pathol. 2001 Dec;71(3):226-40. doi: 10.1006/exmp.2001.2399.
-
Miller EJ, Gay S. The collagens: an overview and update. Methods Enzymol. 1987;144:3-41. doi: 10.1016/0076-6879(87)44170-0.
-
Nan YM, Kong LB, Ren WG, Wang RQ, Du JH, Li WC, Zhao SX, Zhang YG, Wu WJ, Di HL, Li Y, Yu J. Activation of peroxisome proliferator activated receptor alpha ameliorates ethanol mediated liver fibrosis in mice. Lipids Health Dis. 2013 Feb 6;12:11. doi: 10.1186/1476-511X-12-11.
-
Natarajan SK, Thomas S, Ramamoorthy P, Basivireddy J, Pulimood AB, Ramachandran A, Balasubramanian KA. Oxidative stress in the development of liver cirrhosis: a comparison of two different experimental models. J Gastroenterol Hepatol. 2006 Jun;21(6):947-57. doi: 10.1111/j.1440-1746.2006.04231.x.
-
Nikota J, Banville A, Goodwin LR, Wu D, Williams A, Yauk CL, Wallin H, Vogel U, Halappanavar S. Stat-6 signaling pathway and not Interleukin-1 mediates multi-walled carbon nanotube-induced lung fibrosis in mice: insights from an adverse outcome pathway framework. Part Fibre Toxicol. 2017 Sep 13;14(1):37. doi: 10.1186/s12989-017-0218-0.
-
Prockop DJ, Kivirikko KI. Collagens: molecular biology, diseases, and potentials for therapy. Annu Rev Biochem. 1995;64:403-34. doi: 10.1146/annurev.bi.64.070195.002155.
-
Rahman L, Williams A, Gelda K, Nikota J, Wu D, Vogel U, Halappanavar S. 21st Century Tools for Nanotoxicology: Transcriptomic Biomarker Panel and Precision-Cut Lung Slice Organ Mimic System for the Assessment of Nanomaterial-Induced Lung Fibrosis. Small. 2020 Sep;16(36):e2000272. doi: 10.1002/smll.202000272.
-
Rishikof DC, Kuang PP, Subramanian M, Goldstein RH. Methods for measuring type I collagen synthesis in vitro. Methods Mol Med. 2005;117:129-40. doi: 10.1385/1-59259-940-0:129.